Organism: Mus musculus
Source: PhosphoSitePlus regulatory sites

Modified sites with a known effect (2):
- T260 phosphorylation: GPLRIAKtPSPPEEP | process: endocytosis, altered | PMID 18761055
- S293 phosphorylation: PAPVRPRsPSQTRKG | function: molecular association, regulation | process: endocytosis, altered | protein binding: endophilin A1 (disrupted) | PMID 23651931

Protein: Amph (amphiphysin)
Protein type: Vesicle
UniProt: Q7TQF7
